Pathway: AMP biosynthesis via de novo pathway
Organism: Prochlorococcus marinus (strain MIT 9515)

Class: Purine metabolism

Sub-pathway: AMP from IMP
Step 1 of 2: Adenylosuccinate synthetase, gene purA (P9515_05701), UniProt A2BVG8, EC 6.3.4.4
  IMP + L-aspartate + GTP = N(6)-(1,2-dicarboxyethyl)-AMP + GDP + phosphate + 2 H(+) [RHEA:15753]
  Cofactors: Mg(2+)
  Location: Cytoplasm
  Function: Plays an important role in the de novo pathway of purine nucleotide biosynthesis. Catalyzes the first committed step in the biosynthesis of AMP from IMP.
  Evidence for the pathway: by sequence model
